Pathway figure: Schematic diagram of the phenylpropanoid/benzenoid biosynthetic pathway in plants
Paper: Metabolic Engineering of the Phenylpropanoid and Its Primary, Precursor Pathway to Enhance the Flavor of Fruits and the Aroma of Flowers. Hadas Peled-Zehavi, et al. Bioengineering (Basel). 2015 Dec;2(4):204-212. PMC5597090, F1

Caption: Schematic diagram of the phenylpropanoid/benzenoid biosynthetic pathway in plants. Phenylalanine, which is synthesized in the plastid through the shikimate and aromatic amino acids biosynthetic pathways, is the precursor for both volatile (right hand side) and non-volatile (left hand side) specialized metabolites. The chemical structure of representative volatile compounds that contribute to the aroma and flavor of flowers and fruits is shown. Dashed arrows represent several enzymatic steps.
